NEURL4 (Homo sapiens): relations recorded in Comparative Toxicogenomics Database
Pathway Commons computed the links between genes from records about chemicals. Many just mean that two genes share a chemical or a treatment in the cited papers.

NEURL4 has its state changed by CXCL8 [PMID 25435355, 28238931]; HSPA1A [PMID 25435355, 31730894].
NEURL4 is affected by Arsenic [PMID 25304211]; FR900359 [PMID 37730182]; Lactic Acid [PMID 30851411]; N(alpha)-methyl-L-tryptophan [PMID 31054353]; acrolein [PMID 32699268]; acrylamide [PMID 32763439]; aflatoxin B1 [PMID 27153756]; alpha-pinene [PMID 32699268]; aristolochic acid A [PMID 33212167]; benzo[a]pyrene [PMID 25435355, 27901495]; bisphenol A [PMID 29275510, 33376534]; copper(II) sulfate [PMID 19549813]; coumarin [PMID 35688186]; dicrotophos [PMID 28302478]; ozone [PMID 32699268, 35430440]; titanium dioxide [PMID 34973136]; valproic acid [PMID 29154799]; volatile organic compound [PMID 32699268].